Actions and Roles of FSH in Germinative Cells
Actions and Roles of FSH in Germinative Cells. Kaiana Recchia, et al. Int J Mol Sci. 2021 Sep;22(18):10110. PMC8470522, F3

(A) In fetal life, PGCs transform into gonocytes that remain centrally placed, surrounded by immature Sertoli cells. In mice, gonocyte development occurs before the formation at E10-13.5 d.p.c, in humans at E 8–10.5 weeks, and in pigs at E30–42 d.p.c (gonadotropin-independent). In the neonatal phase, FSH, through FSHR signaling, regulates the proliferation of the cells and the number of cells that will be had in adult life (~P2–5-day mice (postpartum), ~P8–12 weeks in humans, and ~P4–16 weeks in pigs). During the prepubertal phase, an increase in FSH occurs during the maturation of Sertoli cells and during the completion of the first cycle of sperm (~P8–10 days in mice; ~P2–4 years in humans; ~P8–24 weeks in pigs). In adult life, the spermatogenesis process starts. This is a complex process in which diploid spermatogonia self-renew, proliferate, and differentiate into haploid spermatozoa. The gonadotropins act in the early events of the spermatogenesis, before spermiogenesis, mainly in spermatogonial proliferation and meiosis. These hormones act on all phases of spermatogenesis in some species such as rodents and a specific phase of spermatogenesis in men: the maturation of type A spermatogonia to type B spermatogonia, meiosis, and spermiation. (B) In germ cells, FSH mainly influences self-renewal, proliferation, and survival of spermatogonia cells through glial cell-line-derived neurotrophic factor (GDNF) secreted by Sertoli cells. Sertoli cells secrete many factors linked to self-renewal such as GDNF and fibroblast growth factor 2 (FGF2), differentiation and proliferation of spermatogonial stem cells (SSCs), bone morphogenetic protein (BMP4), and activin A, amongst others such as KIT ligand (KL or stem cell factor—SCF), which promotes the KIT tyrosine-kinase receptor expressed by differentiated spermatogonia. GDNF induces SSC self-renew and survival through multiple pathways such as AKT/MEK, AKT, and SFK. The phosphoinositide 3-kinase (PI3K)/AKT pathway influences the self-renewing divisions of SSCs, inhibits apoptosis, and is involved in activating mTORC1 through the SFK signaling pathway. GDNF upregulates the specific SSC genes such as B cell CLL/lymphoma 6, member B (BCL6B), Ets variant gene 5 (ETV5), and Lim homeobox protein 1 (LHX1). GDNF also acts on the canonical RAS/ERK1/2 pathway, important for the proliferation and self-renewal of these cells by phosphorylation and activation of CREB1, ATF1, CREM, and c-FOS factors.

Automatic matches of the figure's words to Homo sapiens gene names (unchecked): FSHR, BMP4, GDNF, RET, BCL6B, ID4, BCL2, LIN28B
Automatic matches of the figure's words to Mus musculus gene names (unchecked): Fshr, Bmp4, Gdnf, Ret, Bcl6b, Id4, Bcl2, Lin28b
